Relations of Homo sapiens BTC in Comparative Toxicogenomics Database, through Pathway Commons
Gene-to-gene relations here were derived automatically, often by joining two papers through a shared chemical. They need not mean that one gene acts on the other.

BTC has its expression controlled by TGFB1 [PMID 30165855].
BTC is affected by 17beta-estradiol [PMID 30165855, 31614463]; 2-palmitoylglycerol [PMID 37199045]; Arsenic [PMID 25304211]; BKM120 [PMID 36139627]; CGP 52608 [PMID 28238834]; Lactic Acid [PMID 30851411]; N(alpha)-methyl-L-tryptophan [PMID 31054353]; all-trans-retinal [PMID 16470170]; all-trans-retinoic acid [PMID 16470170]; aristolochic acid A [PMID 33212167]; benzo[a]pyrene [PMID 27901495]; cadmium atom [PMID 24376830]; cisplatin [PMID 27392435]; copper(II) sulfate [PMID 19549813]; cyclosporin A [PMID 19770486, 20106945]; dibutyl phthalate [PMID 28104404]; nickel atom [PMID 24768652, 25583101]; paracetamol [PMID 26690555, 33387578]; sodium arsenite [PMID 29301061, 29361514, 32599262, 34032870, 37682722]; sotorasib [PMID 36139627]; temozolomide [PMID 31758290]; trametinib [PMID 36139627].
BTC is in a complex with RORA.